Relations of Homo sapiens PDHX in Comparative Toxicogenomics Database, through Pathway Commons
Gene-to-gene relations here were derived automatically, often by joining two papers through a shared chemical. They need not mean that one gene acts on the other.

PDHX has its expression controlled by GBA1.
PDHX has its state changed by AQP7 [PMID 11972053, 32406909]; AQP9 [PMID 11972053, 19341753, 32406909]; AS3MT [PMID 28537708, 32406909]; CTSL [PMID 23968587, 32406909]; GSTO1 [PMID 16930657, 32406909]; PNP [PMID 12928150, 19248796, 32406909]; SLCO1B1 [PMID 16479312, 32406909].
PDHX is affected by Bisphenol B [PMID 34186270]; FR900359 [PMID 37730182]; Resveratrol [PMID 26027833]; aflatoxin B1 [PMID 27153756]; all-trans-retinoic acid [PMID 15498508]; arsenite(3-) [PMID 32406909]; atrazine [PMID 22378314]; benzo[a]pyrene [PMID 27901495]; bisphenol A [PMID 34186270, 37567409]; bisphenol F [PMID 34186270]; cyclosporin A [PMID 25562108]; deguelin [PMID 33512557]; doxorubicin [PMID 26873546, 29803840]; isotretinoin [PMID 20436886]; ivermectin [PMID 32959892]; lead(0) [PMID 28903495]; paracetamol [PMID 25704631, 29067470]; rotenone [PMID 33512557]; tamibarotene [PMID 15498508]; tert-butyl hydroperoxide [PMID 15336504]; thapsigargin [PMID 22378314]; valproic acid [PMID 25979313, 29154799].
PDHX is in a complex with G3BP1.